MNXR168287: 25S rRNA (cytosine(2278)-C(5))-methyltransferase

Reaction: cytidine(2278) in 25S rRNA + S-adenosyl-L-methionine = 5-methylcytidine(2278) in 25S rRNA + S-adenosyl-L-homocysteine
Not balanced or not checked.
Compounds:
- cytidine(2278) in 25S rRNA (MNXM1090091; rheaG:10391)
- S-adenosyl-L-methionine (MNXM1363767; chebi:59789), C15H23N6O5S, charge 1, SMILES C[S+](CC[C@H]([NH3+])C(=O)[O-])C[C@H]1O[C@@H](N2C=NC3=C2N=CN=C3N)[C@H](O)[C@@H]1O
- 5-methylcytidine(2278) in 25S rRNA (MNXM1090092; rheaG:10392)
- S-adenosyl-L-homocysteine (MNXM1102167; chebi:57856), C14H20N6O5S, charge 0, SMILES NC1=NC=NC2=C1N=CN2[C@@H]1O[C@H](CSCC[C@H]([NH3+])C(=O)[O-])[C@@H](O)[C@H]1O
EC numbers: 2.1.1.311 (25S rRNA (cytosine(2278)-C(5))-methyltransferase)

The same reaction in each source database:
- Rhea 43180: cytidine(2278) in 25S rRNA + S-adenosyl-L-methionine = 5-methylcytidine(2278) in 25S rRNA + S-adenosyl-L-homocysteine + H(+)
